Category: ligand
Organism: Homo sapiens
Source: OmniPath, functional category of intercellular communication

Members (1139):
1. , 2, ACE2, ACTR2, ADA2, ADAM11, ADAMTS3, ADCYAP1, ADGRE5, ADIPOQ, ADM, ADM2, ADO, AFDN, AGRP, AGT, AGTRAP, AIMP1, ALCAM, ALKAL1, ALKAL2, AMBN, AMELX, AMELY, AMH, ANG, ANGPT1, ANGPT2, ANGPT4, ANGPTL1, ANGPTL2, ANGPTL3, ANGPTL4, ANGPTL5, ANGPTL6, ANGPTL7, ANGPTL8, ANOS1, ANP32B, ANPEP, ANXA1, ANXA2, APELA, APLN, APLP2, APOA1, APOA2, APOA4, APOB, APOC2
2. APOC3, APOC4, APOD, APOE, APOO, AREG, ARF4, ARF6, ARPC5, ARTN, ASRGL1, AVP, AZGP1, BAG6, BCAN, BDNF, BGLAP, BMP1, BMP10, BMP15, BMP2, BMP3, BMP4, BMP5, BMP6, BMP7, BMP8A, BMP8B, BMPER, BPI, BRINP2, BRINP3, BST2, BTC, BTN1A1, C17orf99, C1QL1, C1QL2, C1QL3, C1QL4, C1QTNF1, C1QTNF12, C1QTNF2, C1QTNF3, C1QTNF4, C1QTNF5, C1QTNF6, C1QTNF7, C1QTNF8, C1QTNF9
3. C1QTNF9B, C4B, C6orf15, CADM1, CADM3, CALCA, CALCB, CALML3, CALR, CARTPT, CBLN1, CBLN2, CBLN3, CBLN4, CCBE1, CCK, CCL1, CCL11, CCL13, CCL14, CCL15, CCL16, CCL17, CCL18, CCL19, CCL2, CCL20, CCL21, CCL22, CCL23, CCL24, CCL25, CCL26, CCL27, CCL28, CCL3, CCL3L1, CCL4, CCL4L1, CCL5, CCL7, CCL8, CCN1, CCN2, CCN3, CCN4, CCN5, CCN6, CD160, CD177
4. CD1B, CD1D, CD200, CD200R1, CD209, CD248, CD274, CD320, CD34, CD40LG, CD48, CD52, CD58, CD59, CD5L, CD6, CD70, CD72, CD80, CD84, CD8A, CD8B, CD93, CD99, CDNF, CEACAM16, CEACAM5, CEACAM6, CEACAM8, CELSR2, CELSR3, CER1, CFC1B, CFP, CGA, CGB1, CGB2, CGB7, CGB8, CGN, CHAD, CHGB, CHL1, CHLSN, CHRD, CHRDL1, CHRDL2, CIRBP, CKLF, CLCF1
5. CLDN1, CLDN14, CLDN16, CLDN18, CLDN19, CLDN2, CLDN3, CLDN5, CLEC11A, CLEC1B, CLEC2A, CLEC2B, CLEC2D, CLEC4G, CLEC4M, CLU, CLUL1, CMTM1, CMTM2, CMTM3, CMTM5, CMTM7, CMTM8, CNMD, CNTN1, CNTN2, CNTN3, CNTN4, CNTN6, COL10A1, COL11A2, COL12A1, COL13A1, COL15A1, COL16A1, COL17A1, COL19A1, COL20A1, COL21A1, COL22A1, COL24A1, COL26A1, COL27A1, COL28A1, COL6A3, COL6A5, COL6A6, COL8A2, COLEC10, COMP
6. COPA, CORT, CP, CRH, CRHBP, CRIM1, CRIPTO3, CRISP2, CRISP3, CRLF1, CRLF2, CRLF3, CRNN, CRTAM, CSF1, CSF2, CSF2RA, CSF3, CSF3R, CSH1, CSH2, CSHL1, CSPG4, CSPG5, CTF1, CTSG, CX3CL1, CXCL1, CXCL10, CXCL11, CXCL12, CXCL13, CXCL14, CXCL17, CXCL2, CXCL3, CXCL5, CXCL6, CXCL8, CXCL9, CYB5D2, CYTL1, DAND5, DBH, DBP, DCN, DEFB1, DEFB103B, DEFB104A, DEFB106B
7. DEFB109B, DEFB110, DEFB114, DEFB130A, DEFB130B, DEFB133, DEFB4A, DHH, DKK1, DKK2, DKK3, DKK4, DLK1, DLK2, DLL1, DLL3, DLL4, DMP1, DPP4, DRAXIN, DSC1, DSC2, DSC3, DSCAML1, DSPP, DUSP18, EBI3, ECM1, EDA, EDIL3, EDN1, EDN2, EDN3, EFEMP1, EFEMP2, EFNA1, EFNA2, EFNA3, EFNA4, EFNA5, EFNB1, EFNB2, EFNB3, EGF, EGFL6, EGFL7, EGFL8, EMB, ENAM, ENDOU
8. ENHO, EPGN, EPHA3, EPO, EPOR, EREG, ERFE, ERVH48-1, ESAM, ETV5, EZR, F2RL2, FAM3B, FAM3C, FAM3D, FAS, FASLG, FBLN1, FBLN2, FBN2, FBN3, FCN1, FCN2, FGF1, FGF10, FGF11, FGF12, FGF13, FGF14, FGF16, FGF17, FGF18, FGF19, FGF2, FGF20, FGF21, FGF22, FGF23, FGF3, FGF4, FGF5, FGF6, FGF7, FGF8, FGF9, FGFBP2, FGFBP3, FGFR3, FGFR4, FGL1
9. FLG, FLG2, FLRT1, FLRT2, FLRT3, FLT3LG, FLT4, FNDC5, FRS3, FRZB, FSHB, FST, FSTL1, FSTL3, FSTL5, FYN, FZD8, GAL, GALP, GAS1, GAS6, GAST, GC, GCG, GDF1, GDF10, GDF11, GDF15, GDF2, GDF3, GDF5, GDF6, GDF7, GDF9, GDNF, GFRA4, GFRAL, GH1, GH2, GHR, GHRH, GHRL, GIP, GKN1, GMFB, GMFG, GNRH1, GNRH2, GP1BA, GPHA2
10. GPHB5, GPI, GPR15LG, GREM1, GREM2, GRN, GRP, GSTM2, GSTO1, GUCA1A, GUCA1B, GUCA2A, GUCA2B, GZMA, HAMP, HAPLN1, HAVCR1, HBEGF, HCFC2, HCRT, HDGF, HDGFL3, HGF, HGFAC, HHIP, HHLA2, HLA-A, HLA-B, HLA-C, HLA-DMA, HLA-DMB, HLA-DOA, HLA-DOB, HLA-DPA1, HLA-DPB1, HLA-DQA1, HLA-DQA2, HLA-DQB1, HLA-DQB2, HLA-DRA, HLA-DRB1, HLA-DRB3, HLA-DRB4, HLA-DRB5, HLA-E, HLA-F, HLA-G, HMGB2, HP, HPR
11. HPX, HRNR, HSP90AB1, HSPA4, HSPA8, IAPP, ICAM1, ICAM2, ICAM3, ICAM4, ICAM5, ICOS, ICOSLG, IFNA10, IFNA13, IFNA14, IFNA16, IFNA17, IFNA2, IFNA21, IFNA4, IFNA5, IFNA6, IFNA7, IFNA8, IFNAR2, IFNB1, IFNE, IFNG, IFNK, IFNL1, IFNL2, IFNL3, IFNL4, IFNW1, IGF1, IGF2, IGFBP2, IGFBP3, IGFBP5, IGFBP7, IGFBPL1, IGFL1, IGFL2, IGFL3, IGFL4, IGHG1, IGLC1, IGSF1, IGSF10
12. IGSF11, IHH, IL10, IL11, IL11RA, IL12A, IL12B, IL13, IL15, IL15RA, IL16, IL17A, IL17B, IL17C, IL17D, IL17F, IL17RA, IL17RB, IL17RE, IL18, IL18BP, IL19, IL1A, IL1B, IL1F10, IL1R2, IL1RAP, IL1RAPL1, IL1RAPL2, IL1RL1, IL1RN, IL2, IL20, IL21, IL22, IL23A, IL24, IL25, IL26, IL27, IL3, IL31, IL32, IL33, IL34, IL36A, IL36B, IL36G, IL36RN, IL37
13. IL4, IL4R, IL5, IL6, IL6R, IL6ST, IL7, IL7R, IL9, IL9R, IMPG2, INHA, INHBA, INHBB, INHBC, INHBE, INS, INS-IGF2, INSL3, INSL4, INSL5, INSL6, ISM1, ISM2, ITGA5, ITGB5, IZUMO1, IZUMO4, JAG1, JAG2, JAM2, JAM3, JAML, KCP, KDR, KISS1, KIT, KITLG, KL, KLK1, KLK14, KLK2, KLK4, KLK5, KLK6, KLK7, KLK8, KMT2E, KNG1, L1CAM
14. LACRT, LAIR1, LAIR2, LAMA1, LAMA2, LAMA3, LAMA4, LAMA5, LAMB1, LAMB2, LAMB3, LAMC1, LAMC2, LAMC3, LEAP2, LECT2, LEFTY1, LEFTY2, LEP, LEPR, LFNG, LGALS1, LGALS3, LGALS3BP, LGALS8, LGALS9, LGI1, LGI2, LGI3, LGI4, LHB, LIF, LIFR, LILRB1, LINGO4, LMAN1, LPA, LPAR1, LRFN1, LRFN2, LRFN3, LRFN4, LRFN5, LRIG1, LRIG2, LRP8, LRRC32, LRRC4B, LTA, LTB
15. LTBP3, LUM, LY6G5C, LY6H, LY9, LY96, MACC1, MANF, MANSC1, MAPT, MDK, MEGF10, MEGF11, MEGF6, MEGF8, MEGF9, MEPE, METRN, METRNL, MFAP2, MFGE8, MIA, MICA, MICB, MIF, MLN, MMRN2, MPZL1, MSMB, MSMP, MSN, MST1, MST1L, MSTN, MT-RNR2, MTMR4, MUC1, MXRA5, MYL9, MYOC, NAP1L1, NAT10, NBL1, NCR3LG1, NDP, NECTIN2, NECTIN3, NECTIN4, NELL2, NENF
16. NGF, NID1, NID2, NLGN1, NLGN2, NLGN3, NLGN4X, NMB, NMS, NMU, NODAL, NOG, NOTCH1, NPB, NPFF, NPNT, NPPA, NPPB, NPPC, NPS, NPTN, NPTX1, NPTX2, NPVF, NPW, NPY, NR0B2, NRCAM, NRG1, NRG2, NRG3, NRG4, NRN1, NRP1, NRROS, NRTN, NRXN1, NRXN2, NRXN3, NTF3, NTF4, NTN1, NTN3, NTN4, NTN5, NTNG2, NTS, NXPH1, NXPH2, NXPH3
17. OBP2A, OCLN, OGN, OLFM2, OLR1, OMD, OOSP1, OOSP2, OOSP3, OOSP4A, OOSP4B, ORM1, OSGIN1, OSGIN2, OSM, OSTN, OTOL1, OTOR, OXT, PAM, PATE1, PATE2, PATE3, PATE4, PCNA, PCSK1N, PCSK9, PDCD1LG2, PDGFA, PDGFB, PDGFC, PDGFD, PDLIM3, PDYN, PECAM1, PENK, PF4, PF4V1, PGF, PGLYRP1, PI16, PI3, PIGA, PIGR, PIK3IP1, PILRA, PIP, PLA2G2A, PLAC1, PLAUR
18. PLG, PMCH, PMCHL1, PNOC, PODXL2, POMC, POSTN, PPBP, PPIA, PPY, PRG4, PRL, PRLH, PRLR, PRND, PRNP, PROK1, PROK2, PRSS1, PRSS2, PRSS3, PSG1, PSG11, PSG2, PSG3, PSG4, PSG5, PSG6, PSG7, PSG8, PSG9, PSPN, PTGDS, PTH, PTH2, PTHLH, PTN, PTPN11, PTPN6, PTPRM, PTPRS, PYY, PYY3, QRFP, RABEP1, RAET1E, RAET1G, RAET1L, RARRES1, RARRES2
19. RBP3, REG1A, REG3A, RELN, RETN, RETNLB, RGMA, RLN1, RLN2, RLN3, RNASET2, RPH3A, RPTN, RSPO1, RSPO2, RSPO3, RSPO4, RTN4RL1, RTN4RL2, S100A1, S100A10, S100A11, S100A12, S100A13, S100A14, S100A16, S100A2, S100A3, S100A4, S100A5, S100A6, S100A7, S100A7A, S100A7L2, S100A8, S100A9, S100B, S100G, S100P, S100Z, SAA1, SCD5, SCEL, SCG2, SCGB1A1, SCGB3A1, SCGB3A2, SCRG1, SCT, SCUBE1
20. SCUBE2, SCUBE3, SDC1, SDC2, SECTM1, SEMA3A, SEMA3B, SEMA3C, SEMA3D, SEMA3E, SEMA3F, SEMA3G, SEMA4B, SEMA5A, SEMA5B, SEMA6B, SEMA6C, SEMA6D, SEMA7A, SERPINF1, SERTAD1, SFRP2, SFRP4, SFRP5, SFTPA1, SFTPD, SHANK2, SHH, SIGLEC10, SIGLEC15, SIGLEC9, SIRPB2, SLAMF1, SLAMF6, SLAMF7, SLC6A8, SLIT1, SLIT2, SLIT3, SLITRK1, SLITRK2, SLITRK3, SLITRK4, SLITRK5, SLITRK6, SLURP1, SLURP2, SMOC1, SNCA, SNX14
21. SOCS2, SORL1, SOST, SOSTDC1, SPAG11B, SPARC, SPON1, SPON2, SPP1, SPTAN1, SPTBN2, SPX, SST, STC1, STC2, SVEP1, TAC1, TAC3, TAC4, TAFA1, TAFA2, TAFA3, TAFA4, TAFA5, TAX1BP3, TCHH, TCHHL1, TCN1, TEK, TENM1, TENM2, TENM3, TENM4, TF, TFF1, TFF2, TFF3, TFRC, TG, TGFA, TGFB1, TGFB2, TGFB3, TGFBR3, TGS1, THBS1, THBS2, THBS4, THNSL2, THPO
22. THY1, TIE1, TLN1, TNC, TNF, TNFRSF1A, TNFRSF1B, TNFRSF25, TNFRSF6B, TNFSF10, TNFSF11, TNFSF12, TNFSF13, TNFSF13B, TNFSF14, TNFSF15, TNFSF18, TNFSF4, TNFSF8, TNFSF9, TOR2A, TP53, TPO, TPSAB1, TREML4, TRH, TSHB, TSLP, TSPAN1, TTR, TUB, TULP1, TULP2, TXLNA, TYK2, TYMP, UCN, UCN2, UCN3, ULBP1, ULBP2, ULBP3, UNC5D, UTS2, UTS2B, VASN, VCAM1, VCAN, VCL, VEGFA
23. VEGFB, VEGFC, VEGFD, VGF, VIP, VSTM1, VTN, VWC2, VWC2L, VWCE, VWF, WFIKKN1, WFIKKN2, WIF1, WNT1, WNT10A, WNT10B, WNT11, WNT16, WNT2, WNT2B, WNT3, WNT3A, WNT4, WNT5A, WNT5B, WNT6, WNT7A, WNT7B, WNT8A, WNT8B, WNT9A, WNT9B, XCL1, XCL2, YBX1, ZFP91, ZP3, ZPBP2